MNXR160401: Formation of 1-NoNADecanoylglycerophosphocholine, Sn1-Lpc (19:0) by Phospholipase A2

Reaction: 1-nonadecanoyl-sn-glycero-3-phosphocholine + R total 2 position = phosphatidylcholine(1+) + H2O
Not balanced or not checked.
Compounds:
- 1-nonadecanoyl-sn-glycero-3-phosphocholine (MNXM69885; chebi:131989), C27H56NO7P, charge 0, SMILES CCCCCCCCCCCCCCCCCCC(=O)OC[C@@H](O)COP(=O)([O-])OCC[N+](C)(C)C
- R total 2 position (MNXM739609; biggM:Rtotal2), CO2*, charge -1, SMILES [*]C(=O)[O-]
- phosphatidylcholine(1+) (MNXM726687; chebi:49183), C10H19NO8P*2, charge 1, SMILES [*]C(=O)OCC(COP(=O)(O)OCC[N+](C)(C)C)OC([*])=O
- H2O (WATER; mnx:WATER), H2O, charge 0, SMILES [H]O[H]

The same reaction in each source database:
- BiGG PCHOLN19_HSPLA2 (Formation of 1-NoNADecanoylglycerophosphocholine, Sn1-Lpc (19:0) by Phospholipase A2): H+ + R total 2 position + 1-Nonadecanoylglycerophosphocholine, Sn1-Lpc (19:0) = H2O H2O + Phosphatidylcholine (homo sapiens)
